Reaction: O2 + 4-Methoxybenzoate + Reduced acceptor <-> H2O + Formaldehyde + 4-Hydroxybenzoate + Acceptor (SABIO-RK)
Pathways: Benzoate degradation; Degradation of aromatic compounds; Microbial metabolism in diverse environments
KEGG Reaction: R01306